# Cannabidiol
KEGG compound C07578
Also called: CBD

[Properties]
Formula: C21H30O2
Exact mass: 314.2246
Mol weight: 314.46

[Reactions]
Cannabidiolic acid <=> Cannabidiol + CO2 (R12103)

[Pathways]
Biosynthesis of various plant secondary metabolites (map00999)
Metabolic pathways (map01100)
Biosynthesis of secondary metabolites (map01110)

[Modules]
Cannabidiol biosynthesis, malonyl-CoA => cannabidiol/dronabinol (M00894)

[Classification]
Lipids > PK  Polyketides > PK13 Aromatic polyketides > PK1312 Other aromatic polyketides
Phytochemical compounds > Polyketides > Others > Cannabinoids
Secondary metabolites in pathway maps [br08011.html] > Biosynthetic pathways and modules of secondary metabolites

[Comment]
Same as: D10915

[Cross-references]
CAS: 13956-29-1
PubChem: 9781
ChEBI: 69478
LIPIDMAPS: LMPK13120001
KNApSAcK: C00002641
PDB-CCD: P0T[PDBj]
J-GLOBAL: J10.356J
